An enzyme

Reaction:
phenylglyoxylate = benzaldehyde + CO2

Reactions in KEGG:
4-Hydroxyphenylglyoxylate <=> 4-Hydroxybenzaldehyde + CO2 (R02672)
alpha-Oxo-benzeneacetic acid <=> Benzaldehyde + CO2 (R01764)

Substrates:
phenylglyoxylate

Products:
benzaldehyde; CO2

Pathways:
Aminobenzoate degradation (map00627)
Microbial metabolism in diverse environments (map01120)

The enzyme described above: benzoylformate decarboxylase
EC 4.1.1.7
Class: Lyases > Carbon-carbon lyases > Carboxy-lyases
Systematic name: phenylglyoxylate carboxy-lyase (benzaldehyde-forming)
Also called: phenylglyoxylate decarboxylase; benzoylformate carboxy-lyase; benzoylformate carboxy-lyase (benzaldehyde-forming)

Comment:
A thiamine-diphosphate protein.

Orthologs:
benzoylformate decarboxylase (mdlC, K01576)

History:
EC 4.1.1.7 created 1961

References:
GUNSALUS CF et al. The enzymatic conversion of mandelic acid to benzoic acid. III. Fractionation and properties of the soluble enzymes. J Bacteriol 66:548-53 (1953) PMID:13108854
